MNXR177785: RXN1F-17.c

Reaction: camalexin (MNXM10868) + CO2 (MNXM13) = indole carboxyl thiazole (MNXM11864) + H(+) (MNXM1)
Mass and charge balanced.
Compounds:
- camalexin (MNXM10868; chebi:22990), C11H8N2S, charge 0, SMILES C1=CC2=C(C=C1)C(C1=NC=CS1)=CN2
- CO2 (MNXM13; chebi:16526), CO2, charge 0, SMILES O=C=O
- indole carboxyl thiazole (MNXM11864; seedM:cpd27287), C12H7N2O2S, charge -1, SMILES O=C([O-])C1=CSC(C2=CNC3=CC=CC=C32)=N1
- H(+) (MNXM1; mnx:PROTON), H, charge 1, SMILES [H+]

The same reaction in each source database:
- ModelSEED rxn26514 (RXN1F-17.c): H+ + indole carboxyl thiazole = CO2 + 3-thiazol-2'-yl-indole
